# steroid 22S-hydroxylase
KEGG ortholog K12639
Symbol: CYP724, D11
EC: 1.14.14.178

[Reactions catalysed]
- Campesterol + Oxygen + [Reduced NADPH---hemoprotein reductase] <=> 22alpha-Hydroxy-campesterol + [Oxidized NADPH---hemoprotein reductase] + H2O (R07445)
- Campest-4-en-3-one + Oxygen + [Reduced NADPH---hemoprotein reductase] <=> (22S)-22-Hydroxycampest-4-en-3-one + [Oxidized NADPH---hemoprotein reductase] + H2O (R07452)
- 5alpha-Campestan-3-one + Oxygen + [Reduced NADPH---hemoprotein reductase] <=> 22alpha-Hydroxy-5alpha-campestan-3-one + [Oxidized NADPH---hemoprotein reductase] + H2O (R07453)
- Campestanol + Oxygen + [Reduced NADPH---hemoprotein reductase] <=> 6-Deoxocathasterone + [Oxidized NADPH---hemoprotein reductase] + H2O (R07454)

[Pathways]
- Brassinosteroid biosynthesis (map00905)
- Metabolic pathways (map01100)
- Biosynthesis of secondary metabolites (map01110)

[Modules]
- Castasterone biosynthesis, plants, campesterol => castasterone (M00371)

[Functional classification]
- KEGG Orthology (KO) > Brite Hierarchies > Protein families: metabolism > Cytochrome P450
- Enzymes > 1. Oxidoreductases > 1.14  Acting on paired donors, with incorporation or reduction of molecular oxygen > 1.14.14  With reduced flavin or flavoprotein as one donor, and incorporation of one atom of oxygen into the other donor > 1.14.14.178  steroid 22S-hydroxylase
- Cytochrome P450 > Cytochrome P450, plant type > CYP724 family

[Genes in model organisms]
- Arabidopsis thaliana (thale cress): CYP724A1
- Oryza sativa japonica (Japanese rice): CYP724B1

[References]
- Tanabe S et al. A novel cytochrome P450 is implicated in brassinosteroid biosynthesis via the characterization of a rice dwarf mutant, dwarf11, with reduced seed length. Plant Cell 17:776-90 (2005) doi:10.1105/tpc.104.024950
- Ohnishi T et al. CYP724B2 and CYP90B3 function in the early C-22 hydroxylation steps of brassinosteroid biosynthetic pathway in tomato. Biosci Biotechnol Biochem 70:2071-80 (2006) doi:10.1271/bbb.60034
